MNXR201026: reaction in the MetaNetX namespace

Reaction: AH2 + 1,1-dichloroethene = A + chloroethene + chloride
Not balanced or not checked.
Compounds:
- AH2 (MNXM1105763; chebi:17499), H4*, charge 0, SMILES [H][*]([H])([H])[H]
- 1,1-dichloroethene (MNXM5399; chebi:34031), C2H2Cl2, charge 0, SMILES C=C(Cl)Cl
- A (MNXM35; chebi:13193), H4*, charge 0, SMILES [H][*]([H])([H])[H]
- chloroethene (MNXM732238; chebi:28509), C2H3Cl, charge 0, SMILES C=CCl
- chloride (MNXM735978; chebi:17996), Cl, charge -1, SMILES [Cl-]

The same reaction in each source database:
- Rhea 68000: 1,1-dichloroethene + AH2 = chloroethene + chloride + A + H(+)
